Relations of Homo sapiens GOLGA6L22 in Comparative Toxicogenomics Database, through Pathway Commons

GOLGA6L22 is affected by cadmium atom [PMID 35301059].